Aldose reductase (AKR1B1, UniProt P15121)

Organism: Homo sapiens
EC: 1.1.1.21

Function:
Catalyzes the NADPH-dependent reduction of a wide variety of carbonyl-containing compounds to their corresponding alcohols with a broad range of catalytic efficiencies.

Reactions catalysed:
NADP + Sorbitol <=> NADPH + α-D-Glucose
Propylene glycol + NADP <= Hydrogen Ion + NADPH + Lactaldehyde
Dyspropterin + NADP => 6-Lactoyltetrahydropterin + NADPH
Glyceraldehyde + NADP <=> Glycerol + NADPH
D-Galactose + NAD => Galactitol + NADH